Pmvk (MGI:MGI:1915853)
GO-CAM causal activity model. Organism: Mus musculus.

Annotated activities:
- Pmvk has phosphomevalonate kinase activity [direct assay: PMID 11792727]